Organism: Homo sapiens

Complexes listed under this subunit:
- [this subunit] x2 [PDB; PDB:1wnt, PDB:3d3w, PDB:1pr9]

Subunit: DCXR